# ERCC1-ERCC4-MSH2 complex

Organism: Homo sapiens
Source: CORUM
Purification: anti bait coimmunoprecipitation; molecular sieving
Reference: PMID 14706347

Subunits (3):
- ERCC1 (ERCC excision repair 1, endonuclease non-catalytic subunit): DNA excision repair protein ERCC-1
- ERCC4 (ERCC excision repair 4, endonuclease catalytic subunit): DNA repair endonuclease XPF
- MSH2 (mutS homolog 2): DNA mismatch repair protein Msh2

Functions: nucleus; DNA repair; DNA catabolic process; DNA damage response
Disease: ERCC4 is involved in xeroderma pigmentosum group F.
